Targeting of CNS glucose metabolism in amyotrophic lateral sclerosis (ALS)
CNS glucose metabolism in Amyotrophic Lateral Sclerosis: a therapeutic target?. Tesfaye Wolde Tefera, et al. Cell Biosci. 2021;11:14. PMC7798275, F2

Targeting of CNS glucose metabolism in amyotrophic lateral sclerosis (ALS). Targeting CNS glucose metabolism has the potential to reduce the onset and progression of ALS. Possible approaches or targets in the glucose metabolism pathway include activation of glucose transport, glycolysis, pentose phosphate pathway (PPP), and pyruvate entry into the TCA cycle, facilitation of glycogen degradation, provision of alternative energy substrates, improving oxidative phosphorylation (OXPHOS) and ATP generation, using antioxidants targeting mitochondrial reactive oxygen species (ROS) as well as improving overall mitochondrial function and neuroglial interactions
